MNXR173985: PAPS reductase, thioredoxin-dependent

Reaction: adenosine 3',5'-bisphosphate (MNXM1103458) + H(+) (MNXM1) + sulfite (MNXM726339) + Ox-Thioredoxin (MNXM729080) = 3'-phosphoadenylyl sulfate (MNXM1104555) + Red-Thioredoxin (MNXM741336)
Mass and charge balanced.
EC numbers: 1.8.4.8 (phosphoadenylyl-sulfate reductase (thioredoxin))

The same reaction in each source database:
- ModelSEED rxn17275 (PAPS reductase, thioredoxin-dependent; 1.8.4.8-RXN.c; 3'-phosphoadenylylsulfate reductase; PAPS reductase; adenosine 3',5'-bisphosphate,sulfite:oxidized-thioredoxin oxidoreductase (3'-phosphoadenosine-5'-phosphosulfate-forming); adenosine 3',5'-bisphosphate,sulfite:thioredoxin-disulfide oxidoreductase (3'-phosphoadenosine-5'-phosphosulfate-forming); phosphoadenosine-phosphosulfate reductase; phosphoadenylyl-sulfate reductase (thioredoxin); thioredoxin:3'-phospho-adenylylsulfate reductase; thioredoxin:adenosine 3'-phosphate 5'-phosphosulfate reductase): Adenosine 3-5-bisphosphate + H+ + Sulfite + Ox-Thioredoxin = 3-phosphoadenylylsulfate + Red-Thioredoxin
- ModelSEED rxn37904 (1.8.4.8-RXN.n; 3'-phosphoadenylylsulfate reductase; PAPS reductase; PAPS reductase, thioredoxin-dependent; adenosine 3',5'-bisphosphate,sulfite:oxidized-thioredoxin oxidoreductase (3'-phosphoadenosine-5'-phosphosulfate-forming); adenosine 3',5'-bisphosphate,sulfite:thioredoxin-disulfide oxidoreductase (3'-phosphoadenosine-5'-phosphosulfate-forming); phosphoadenosine-phosphosulfate reductase; phosphoadenylyl-sulfate reductase (thioredoxin); thioredoxin:3'-phospho-adenylylsulfate reductase; thioredoxin:adenosine 3'-phosphate 5'-phosphosulfate reductase): Adenosine 3-5-bisphosphate + H+ + Sulfite + Ox-Thioredoxin = 3-phosphoadenylylsulfate + Red-Thioredoxin
